Altered, cholesterol metabolism leads to Altered Liver X receptor activity
Key event relationship 3196, AOP-Wiki
Upstream event: Altered, cholesterol metabolism
Downstream event: Altered Liver X receptor activity

Part of:
- Reduced oligodendrocyte differentiation during neurodevelopment leading to impaired learning and memory (AOP 525)